One subsystem of OptFlux repository model iCyj826, a genome-scale metabolic model of an organism that the file does not name: 1 reaction and 1 gene.
The model file names no subsystems; reactions are grouped by the subsystem or pathway that their identifiers have in BiGG, VMH, KEGG or MetaCyc, so a group may be only a fragment of its pathway.

1. CTP:choline-phosphate cytidylyltransferase, EC 2.7.7.15
   H+ + CTP + 2-Trimethylaminoethylphosphonate ⇌ PPi + CMP-2-trimethylaminoethylphosphonate  (cytosol)
   Genes: Cyan7822_6771

Subsystem: Phosphonate and phosphinate metabolism